MNXR186106: reaction in the MetaNetX namespace

Reaction: 2 3O,4-dimethyl,5-hydroxy L-tyrosyl-[SfmC L-tyrosyl-carrier-protein] (MNXM147803) + 2 NADPH (MNXM738702) + Acyl-alanylglycinyl-SfmB (MNXM744203) = presaframycin (MNXM148469) + 2 NADP(+) (MNXM5) + 3 ACP (MNXM740696) + H2O (WATER)
Not balanced or not checked.
Compounds:
- 3O,4-dimethyl,5-hydroxy L-tyrosyl-[SfmC L-tyrosyl-carrier-protein] (MNXM147803; metacycM:3O-4-dimethyl-5-OH-L-tyr-SfmC), C25H39N4O11PS*2, charge 0, SMILES [*]N[C@@H](COP(=O)([O-])OCC(C)(C)[C@@H](O)C(=O)NCCC(=O)NCCSC(=O)[C@@H]([NH3+])CC1=CC(O)=C(OC)C(C)=C1)C([*])=O
- NADPH (MNXM738702; chebi:57783), C21H26N7O17P3, charge -4, SMILES NC(=O)C1=CN([C@@H]2O[C@H](COP(=O)([O-])OP(=O)([O-])OC[C@H]3O[C@@H](N4C=NC5=C4N=CN=C5N)[C@H](OP(=O)([O-])[O-])[C@@H]3O)[C@@H](O)[C@H]2O)C=CC1
- Acyl-alanylglycinyl-SfmB (MNXM744203; seedM:cpd36274), C20H33N5O11PS*3, charge 0, SMILES [*][NH2+][C@@H](COP(=O)([O-])OCC(C)(C)[C@@H](O)C(=O)NCCC(=O)NCCSC(=O)CNC(=O)[C@H](C)NC([*])=O)C([*])=O
- presaframycin (MNXM148469; metacycM:CPD-18030), C28H35N4O8*, charge 0, SMILES [*]C(=O)N[C@@H](C)C(=O)NC[C@H]1C2=C(C=C(C)C(OC)=C2O)C[C@H]2[C@@H]3N[C@@H](CC4=C3C(O)=C(OC)C(C)=C4O)[C@H](O)N12
- NADP(+) (MNXM5; chebi:58349), C21H25N7O17P3, charge -3, SMILES NC(=O)C1=CC=C[N+]([C@@H]2O[C@H](COP(=O)([O-])OP(=O)([O-])OC[C@H]3O[C@@H](N4C=NC5=C4N=CN=C5N)[C@H](OP(=O)([O-])[O-])[C@@H]3O)[C@@H](O)[C@H]2O)=C1
- ACP (MNXM740696; seedM:cpd11493)
- H2O (WATER; mnx:WATER), H2O, charge 0, SMILES [H]O[H]

The same reaction in each source database:
- ModelSEED rxn45101: 2 NADPH + Acyl-alanylglycinyl-SfmB + 2 3O-4-dimethyl-5-OH-L-tyr-SfmC = H2O + 2 NADP + 3 ACP + presaframycin
